ZHX2: pathway-derived functional interactions
Reactome functional interaction network. Organism: Homo sapiens.

- ZHX2 is acted on by [expression control] EP300.